Data on one enzyme class from the literature (BRENDA) (part 2 of 2)
Reaction: 6-phospho-D-gluconate + NAD+ = D-ribulose 5-phosphate + CO2 + NADH + H+
Substrates and products in Leuconostoc lactis NRIC 1540 / Leuconostoc mesenteroides subsp. cremoris SHO-90 / Leuconostoc mesenteroides subsp. dextranicum NRIC 1539 / Leuconostoc mesenteroides subsp. mesenteroides SHO-93 / Leuconostoc sp. SHO-47 / Leuconostoc sp. SHO-54 / Levilactobacillus brevis SHO-82 / Weissella paramesenteroides SHO-89 / Weissella viridescens SHO-94: 6-phospho-D-gluconate + NAD+ -> D-ribulose 5-phosphate + CO2 + NADH + H+ [Ohara 1996]
Substrates and products in Methylobacillus flagellatus KT1: 6-phospho-D-gluconate + NAD+ -> D-ribulose 5-phosphate + CO2 + NADH + H+ (the enzyme is specific for NAD+) [Kiriuchin 1988]

Enzyme: EC 1.1.1.343: phosphogluconate dehydrogenase (NAD+-dependent, decarboxylating).
Protein in Leuconostoc lactis NRIC 1540 / Leuconostoc mesenteroides subsp. cremoris SHO-90 / Leuconostoc mesenteroides subsp. dextranicum NRIC 1539 / Leuconostoc mesenteroides subsp. mesenteroides SHO-93 / Leuconostoc sp. SHO-47 / Leuconostoc sp. SHO-54 / Levilactobacillus brevis SHO-82 / Weissella paramesenteroides SHO-89 / Weissella viridescens SHO-94: studied in [Ohara 1996]
Protein in Methylobacillus flagellatus KT1: studied in [Kiriuchin 1988]
Protein in Moniliella megachiliensis SN-G42: and strain 124A [Sawada 2009]
Protein in no activity in Lactobacillus salivarius strain SHO-69 / no activity in Streptococcus equinus strain SHO-50 / no activity in Streptococcus faecium strain SHO-55 / no activity in Streptococcus faecium strain SHO-57 / no activity in Streptococcus faecium strain SHO-59 / no activity in Streptococcus gallinarum strain SHO-31 / no activity in Streptococcus uberis strain SHO-22: studied in [Ohara 1996]

References:
[Sawada 2009] Sawada, K.; Taki, A.; Yamakawa, T.; Seki, M. Key role for transketolase activity in erythritol production by Trichosporonoides megachiliensis SN-G42 (2009), J. Biosci. Bioeng., 108, 385-390.
[Ohara 1996] Ohara, H.; Uchida, K.; Yahata, M.; Kondo, H. NAD-specific 6-phosphogluconate dehydrogenase in lactic acid bacteria (1996), Biosci. Biotechnol. Biochem., 60, 692-693.
[Kiriuchin 1988] Kiriuchin, M.; Kletsova, L.; Chistoserdov, A.; Tsygankov, Y. Properties of glucose 6-phosphate and 6-phosphogluconate dehydrogenases of the obligate methylotroph Methylobacillus flagellatum KT (1988), FEMS Microbiol. Lett., 52, 199-204.